ZFAND2A-DT (Homo sapiens): relations recorded in Comparative Toxicogenomics Database

ZFAND2A-DT is affected by acrylamide [PMID 32763439]; perfluorooctanoic acid [PMID 36326898].